A human disease entry

[Pathogens]
  Helicobacter cinaedi

This disease is Helicobacter cinaedi infection.
KEGG disease H01374
Category: Bacterial infectious disease

Helicobacter cinaedi (previously called Campylobacter cinaedi) causes cellulitis, bacteremia and diarrhea frequently in immunocompromised patients and occasionally in immunocompetent individuals. In addition to these things, Nosocomial H. cinaedi infections have recently been reported.

[Classification]
  Genome-based classification of infectious diseases > Bacterial infections > Infections caused by epsilon proteobacteria

[Cross-references]
  MeSH: D016481

[References]
  Goto T et al. Complete genome sequence of Helicobacter cinaedi strain PAGU611, isolated in a case of human bacteremia. J Bacteriol 194:3744-5 (2012) doi:10.1128/JB.00645-12
  Miyoshi-Akiyama T et al. Complete genome sequence of Helicobacter cinaedi type strain ATCC BAA-847. J Bacteriol 194:5692 (2012) doi:10.1128/JB.01347-12
